MNXR192009: (R)-limonene 6-monooxygenase

Reaction: (1R,5S)-carveol (MNXM1371223) + an oxidized flavin (MNXM729100) + H2O (WATER) = (4R)-limonene (MNXM1372147) + a reduced flavin (MNXM728238) + O2 (MNXM735438)
Not balanced or not checked.
Compounds:
- (1R,5S)-carveol (MNXM1371223; chebi:15388), C10H16O, charge 0, SMILES C=C(C)[C@H]1CC=C(C)[C@H](O)C1
- an oxidized flavin (MNXM729100; chebi:60531), C12H8N4O2*, charge -1, SMILES [*]N1C2=CC(C)=C(C)C=C2N=C2C(=O)[N-]C(=O)N=C21
- H2O (WATER; mnx:WATER), H2O, charge 0, SMILES [H]O[H]
- (4R)-limonene (MNXM1372147; chebi:15382), C10H16, charge 0, SMILES C=C(C)[C@H]1CC=C(C)CC1
- a reduced flavin (MNXM728238; chebi:62787), C12H11N4O2*, charge 0, SMILES [*]N1C2=CC(C)=C(C)C=C2NC2=C1NC(=O)NC2=O
- O2 (MNXM735438; chebi:15379), O2, charge 0, SMILES O=O
EC numbers: 1.14.14.53 ((R)-limonene 6-monooxygenase)

The same reaction in each source database:
- MetaCyc RXN-10746: (4R)-limonene + a reduced [NADPH-hemoprotein reductase] + dioxygen => (+)-trans-carveol + an oxidized [NADPH-hemoprotein reductase] + H2O
